Regulon: hspR regulon
Organism: Corynebacterium glutamicum ATCC 13032
Source: Abasy Atlas
Regulator gene: cg3097

Repressed targets (8):
- hspR (cg3097), transcriptional regulator MERR family: strong evidence
- dnaJ2 (cg3098), molecular chaperone DnaJ: strong evidence
- cg3078, hypothetical protein: strong evidence
- clgR (cg2152), transcriptional regulator: strong evidence
- groL2 (cg3011), molecular chaperone GroEL: weak evidence
- grpE (cg3099), heat shock protein GrpE: strong evidence
- dnaK (cg3100), molecular chaperone DnaK: strong evidence
- clpB (cg3079), ATP-dependent protease: strong evidence
